SEMA5A: pathway-derived functional interactions
Reactome functional interaction network. Organism: Homo sapiens.

SEMA5A is functionally linked, without direction, to [same complex, shared input] PLXNB3.